# ATP1B4
Organism: Homo sapiens
Identifier: Q9UN42
Protein name: Protein ATP1B4

Regulation collected from pathway and interaction resources:
1. Signalling regulators without a cited paper, each activates ATP1B4: EPHB2, KL, MAPK1, PRKACA, PRKG1 [KEGG]
2. AR (Androgen receptor) regulates transcription of ATP1B4 [HTRIdb; PMID 20610535]
3. Binding partners, no direction known: NR3C2 [KEGG]

Intercellular roles and location: extracellular, intracellular, transmembrane, transmembrane predicted, transporter